Category: multi-pass membrane protein
Organism: Homo sapiens
Source: Ramilowski location, location

Members (1720):
1. ABCA1, ABCA2, ABCA4, ABCA5, ABCA7, ABCB10, ABCB11, ABCB4, ABCB5, ABCB6, ABCB8, ABCB9, ABCC1, ABCC10, ABCC11, ABCC2, ABCC3, ABCC4, ABCC5, ABCC8, ABCD1, ABCD2, ABCD3, ABCD4, ABCG1, ABCG2, ACER2, ACER3, ACKR1, ACKR2, ACKR3, ACKR4, ADCY1, ADCY2, ADCY3, ADCY4, ADCY5, ADCY6, ADCY7, ADCY8, ADCY9, ADCYAP1R1, ADGRA1, ADGRA2, ADGRA3, ADGRB1, ADGRB2, ADGRB3, ADGRD1, ADGRD2
2. ADGRE1, ADGRE2, ADGRE3, ADGRE5, ADGRF1, ADGRF2P, ADGRF3, ADGRF4, ADGRG1, ADGRG2, ADGRG3, ADGRG4, ADGRG5, ADGRG6, ADGRG7, ADGRL1, ADGRL2, ADGRL3, ADGRL4, ADGRV1, ADIPOR1, ADIPOR2, ADORA1, ADORA2A, ADORA2B, ADORA3, ADRA1A, ADRA1B, ADRA1D, ADRA2A, ADRA2B, ADRA2C, ADRB1, ADRB2, ADRB3, ADTRP, AFG3L2, AGMO, AGPAT3, AGPAT5, AGTR1, AGTR2, AGTRAP, ALG10, ALOX5AP, AMFR, ANO1, ANO10, ANO2, ANO4
3. ANO5, ANO6, ANO7, ANO8, ANO9, APH1A, APLNR, AQP1, AQP10, AQP2, AQP3, AQP4, AQP5, AQP7, AQP8, AQP9, ARL6IP1, ASIC5, ATG9A, ATG9B, ATL1, ATL2, ATL3, ATP10A, ATP10B, ATP10D, ATP11A, ATP11B, ATP11C, ATP12A, ATP1A1, ATP1A2, ATP1A3, ATP1A4, ATP2A1, ATP2A2, ATP2A3, ATP2B1, ATP2B2, ATP2B3, ATP2B4, ATP2C1, ATP4A, ATP5MC1, ATP5MC2, ATP5MC3, ATP6V0A1, ATP6V0A2, ATP6V0A4, ATP6V0B
4. ATP6V0C, ATP7A, ATP8A2, ATP8B1, ATP8B2, ATP8B3, ATP8B4, ATP9A, ATP9B, AVPR1A, AVPR1B, AVPR2, AWAT2, BCAP31, BDKRB1, BDKRB2, BEST1, BEST2, BEST3, BEST4, BFAR, BRS3, BSCL2, C3AR1, C5AR1, C5AR2, C8A, C9, CACNA1A, CACNA1B, CACNA1C, CACNA1D, CACNA1E, CACNA1F, CACNA1G, CACNA1H, CACNA1I, CACNA1S, CACNG1, CACNG2, CACNG3, CALCR, CALCRL, CALHM1, CAMLG, CASR, CATSPER1, CATSPER3, CATSPER4, CCKAR
5. CCKBR, CCR1, CCR10, CCR2, CCR3, CCR4, CCR5, CCR6, CCR7, CCR8, CCR9, CCRL2, CD151, CD36, CD37, CD47, CD53, CD63, CD81, CD82, CD9, CDS2, CELSR1, CELSR2, CELSR3, CEPT1, CFTR, CHPT1, CHRM1, CHRM2, CHRM3, CHRM4, CHRM5, CHRNA1, CHRNA2, CHRNA3, CHRNA4, CHRNA5, CHRNA6, CHRNA7, CHRNB1, CHRNB2, CHRNB3, CHRNB4, CHRND, CHRNE, CHRNG, CLCN1, CLCN2, CLCN3
6. CLCN5, CLCN6, CLCN7, CLCNKA, CLCNKB, CLDN10, CLDN11, CLDN12, CLDN14, CLDN15, CLDN16, CLDN17, CLDN18, CLDN19, CLDN20, CLDN5, CLDN7, CLDN8, CLDN9, CLN3, CLN6, CLN8, CMKLR1, CMKLR2, CMTM1, CMTM2, CMTM3, CMTM4, CMTM5, CMTM6, CMTM7, CMTM8, CNEP1R1, CNGA1, CNGA2, CNGA3, CNGB1, CNGB3, CNIH1, CNNM4, CNR1, CNR2, COX10, COX15, COX18, CPT1A, CPT1B, CRHR1, CRHR2, CRLS1
7. CTNS, CX3CR1, CXCR1, CXCR2, CXCR3, CXCR4, CXCR5, CXCR6, CYB561, CYB561A3, CYBB, CYBRD1, CYP2U1, CYSLTR1, CYSLTR2, DAGLA, DAGLB, DCSTAMP, DEGS1, DERL1, DERL2, DERL3, DGAT2, DGAT2L6, DHCR7, DPAGT1, DPM2, DPM3, DRAM1, DRAM2, DRD2, DRD3, DRD4, DRD5, DUOX1, DUOX2, DUOXA2, EBP, EBPL, EDNRA, EDNRB, EI24, ELOVL1, ELOVL2, ELOVL3, ELOVL4, ELOVL5, ELOVL6, ELOVL7, EMC3
8. EMC4, EMC6, EMP1, EMP2, EMP3, ERGIC1, ERGIC2, ERGIC3, ESYT1, ESYT2, F2R, F2RL1, F2RL2, F2RL3, FA2H, FADS1, FDFT1, FFAR1, FFAR2, FFAR3, FITM1, FITM2, FLVCR2, FPR1, FPR2, FPR3, FSHR, FUNDC1, FZD1, FZD2, FZD3, FZD4, FZD6, FZD8, G6PC1, G6PC2, G6PC3, GABBR1, GABBR2, GABRA1, GABRA2, GABRA3, GABRA4, GABRA5, GABRA6, GABRB1, GABRB2, GABRB3, GABRD, GABRE
9. GABRG1, GABRG2, GABRG3, GABRP, GABRQ, GABRR1, GABRR2, GALR1, GALR2, GALR3, GCGR, GDAP1, GDPD2, GET1, GGCX, GHITM, GHRHR, GHSR, GIPR, GJA1, GJA3, GJA4, GJA5, GJA8, GJB1, GJB2, GJB3, GJB4, GJB5, GJB6, GJC1, GJC2, GJD2, GJD3, GLP1R, GLP2R, GLRA1, GLRA2, GLRA3, GLRB, GNRHR, GOLT1B, GPAA1, GPAT3, GPAT4, GPBAR1, GPER1, GPR101, GPR107, GPR119
10. GPR135, GPR137B, GPR139, GPR141, GPR142, GPR143, GPR146, GPR148, GPR149, GPR15, GPR150, GPR151, GPR152, GPR153, GPR155, GPR156, GPR157, GPR158, GPR160, GPR17, GPR171, GPR174, GPR176, GPR179, GPR18, GPR182, GPR183, GPR19, GPR20, GPR21, GPR22, GPR25, GPR26, GPR3, GPR31, GPR32, GPR33, GPR35, GPR37, GPR37L1, GPR39, GPR4, GPR42, GPR45, GPR50, GPR52, GPR55, GPR61, GPR62, GPR63
11. GPR68, GPR75, GPR78, GPR82, GPR83, GPR84, GPR88, GPRC5A, GPRC5B, GPRC5C, GPRC5D, GRIA1, GRIA2, GRIA3, GRIA4, GRIK1, GRIK2, GRIK3, GRIK4, GRIK5, GRIN2A, GRIN2B, GRIN2C, GRIN2D, GRM1, GRM2, GRM3, GRM4, GRM5, GRM6, GRM7, GRM8, GRPR, HACD1, HACD2, HACD3, HACD4, HCAR1, HCAR2, HCAR3, HCN1, HCN2, HCN3, HCN4, HCRTR1, HCRTR2, HERPUD1, HGSNAT, HIGD1A, HIGD2A
12. HMGCR, HRH1, HRH2, HRH3, HRH4, HSD17B12, HSD3B7, HTR1A, HTR1B, HTR1D, HTR1E, HTR1F, HTR2B, HTR2C, HTR3A, HTR3B, HTR3C, HTR3D, HTR3E, HTR4, HTR5A, HTR6, HTR7, HVCN1, ICMT, IER3IP1, IFITM1, INSIG1, INSIG2, ITPR1, ITPR2, ITPR3, KCNA1, KCNA10, KCNA2, KCNA3, KCNA4, KCNA5, KCNA6, KCNB1, KCNB2, KCNC1, KCNC2, KCNC3, KCNC4, KCND1, KCND2, KCND3, KCNF1, KCNG1
13. KCNG2, KCNG3, KCNG4, KCNH1, KCNH2, KCNH3, KCNH4, KCNH5, KCNH6, KCNH7, KCNH8, KCNJ1, KCNJ10, KCNJ11, KCNJ12, KCNJ13, KCNJ14, KCNJ15, KCNJ16, KCNJ2, KCNJ3, KCNJ4, KCNJ5, KCNJ6, KCNJ8, KCNJ9, KCNK15, KCNK16, KCNK17, KCNK18, KCNMA1, KCNMB1, KCNMB2, KCNMB3, KCNMB4, KCNN1, KCNN2, KCNN3, KCNN4, KCNQ1, KCNQ2, KCNQ3, KCNQ4, KCNQ5, KCNS1, KCNS3, KCNV1, KCNV2, KDELR1, KDELR2
14. KDELR3, KDSR, KISS1R, KMO, KRTCAP3, LAPTM4B, LAPTM5, LBR, LCLAT1, LEMD2, LEMD3, LGR4, LGR5, LGR6, LHCGR, LIM2, LMBR1L, LMBRD1, LMF1, LMTK2, LPAR1, LPAR2, LPAR3, LPAR4, LPAR5, LPAR6, LPCAT3, LPCAT4, LPGAT1, LTB4R, LTB4R2, LTC4S, MAGT1, MAL, MAL2, MARCHF1, MARCHF2, MARCHF3, MARCHF4, MARCHF5, MARCHF6, MARCHF8, MARCHF9, MARVELD2, MAS1, MAS1L, MC1R, MC2R, MC3R, MC4R
15. MC5R, MCHR1, MCHR2, MCOLN1, MCU, MCUR1, MFN2, MFSD8, MIP, MLNR, MMD2, MOGAT2, MPC1, MPC2, MPPE1, MPV17, MPV17L, MRGPRD, MRGPRE, MRGPRF, MRGPRG, MRGPRX1, MRGPRX2, MRGPRX3, MRGPRX4, MS4A1, MS4A12, MS4A2, MS4A4A, MS4A5, MS4A6A, MS4A6E, MS4A7, MS4A8, MT-ATP6, MT-CO1, MT-CO2, MT-ND2, MTNR1A, MTNR1B, MUL1, NDC1, NDFIP1, NDFIP2, NDUFA11, NINJ1, NINJ2, NKG7, NMBR, NMUR1
16. NMUR2, NNT, NOC4L, NOX1, NOX4, NPBWR1, NPBWR2, NPC1, NPC1L1, NPFFR1, NPFFR2, NPSR1, NPY1R, NPY2R, NPY4R, NPY5R, NRM, NTSR1, NTSR2, OCA2, OCLN, OPN1LW, OPN1MW, OPN1SW, OPN3, OPN5, OPRD1, OPRK1, OPRL1, OPRM1, OR10A2, OR10A3, OR10A4, OR10A5, OR10A6, OR10A7, OR10AD1, OR10AG1, OR10C1, OR10G2, OR10G3, OR10G4, OR10G7, OR10G8, OR10G9, OR10H1, OR10H2, OR10H3, OR10H4, OR10H5
17. OR10J1, OR10J3, OR10J4, OR10J5, OR10K1, OR10K2, OR10P1, OR10Q1, OR10R2, OR10S1, OR10T2, OR10V1, OR10W1, OR10X1, OR10Z1, OR11A1, OR11G2, OR11H1, OR11H12, OR11H4, OR11H6, OR11H7, OR11L1, OR12D2, OR12D3, OR13A1, OR13C2, OR13C3, OR13C4, OR13C5, OR13C8, OR13C9, OR13D1, OR13F1, OR13G1, OR13H1, OR13J1, OR14A16, OR14C36, OR14I1, OR14J1, OR14K1, OR1A1, OR1A2, OR1B1, OR1C1, OR1D2, OR1D4, OR1D5, OR1E1
18. OR1E2, OR1E3, OR1F1, OR1F12P, OR1G1, OR1I1, OR1J1, OR1J2, OR1J4, OR1K1, OR1L1, OR1L3, OR1L4, OR1L6, OR1L8, OR1M1, OR1N1, OR1N2, OR1P1, OR1Q1, OR1S1, OR1S2, OR2A1, OR2A12, OR2A14, OR2A2, OR2A25, OR2A4, OR2A5, OR2A7, OR2AE1, OR2AG1, OR2AG2, OR2AK2, OR2AP1, OR2AT4, OR2B11, OR2B2, OR2B3, OR2B6, OR2C1, OR2C3, OR2D2, OR2D3, OR2F1, OR2F2, OR2G2, OR2G3, OR2G6, OR2H1
19. OR2H2, OR2J1, OR2J2, OR2J3, OR2K2, OR2L13, OR2L2, OR2L3, OR2L5, OR2L8, OR2M2, OR2M3, OR2M4, OR2M5, OR2M7, OR2S2, OR2T1, OR2T10, OR2T11, OR2T12, OR2T2, OR2T27, OR2T29, OR2T3, OR2T33, OR2T34, OR2T35, OR2T4, OR2T5, OR2T6, OR2T7, OR2T8, OR2V1, OR2V2, OR2W1, OR2W3, OR2Y1, OR2Z1, OR3A1, OR3A2, OR3A3, OR4A15, OR4A16, OR4A47, OR4A5, OR4B1, OR4C11, OR4C12, OR4C13, OR4C15
20. OR4C16, OR4C3, OR4C45, OR4C46, OR4C5, OR4C6, OR4D1, OR4D10, OR4D11, OR4D2, OR4D5, OR4D6, OR4D9, OR4E1, OR4E2, OR4F15, OR4F17, OR4F21, OR4F3, OR4F4, OR4F5, OR4F6, OR4K1, OR4K13, OR4K14, OR4K15, OR4K17, OR4K2, OR4K3, OR4K5, OR4L1, OR4M1, OR4M2, OR4N2, OR4N4, OR4N5, OR4P4, OR4Q2, OR4Q3, OR4S1, OR4S2, OR4X1, OR4X2, OR51A2, OR51A4, OR51A7, OR51B2, OR51B4, OR51B5, OR51B6
21. OR51D1, OR51E1, OR51E2, OR51F1, OR51F2, OR51G1, OR51G2, OR51I1, OR51I2, OR51J1, OR51L1, OR51M1, OR51Q1, OR51S1, OR51T1, OR51V1, OR52A1, OR52A5, OR52B2, OR52B4, OR52B6, OR52D1, OR52E1, OR52E2, OR52E4, OR52E5, OR52E6, OR52E8, OR52H1, OR52I1, OR52I2, OR52J3, OR52K1, OR52K2, OR52L1, OR52M1, OR52N1, OR52N2, OR52N4, OR52N5, OR52R1, OR52W1, OR52Z1P, OR56A1, OR56A3, OR56A4, OR56A5, OR56B1, OR56B4, OR5A1
22. OR5A2, OR5AC1, OR5AC2, OR5AK2, OR5AL1, OR5AN1, OR5AP2, OR5AR1, OR5AS1, OR5AU1, OR5B12, OR5B17, OR5B2, OR5B21, OR5B3, OR5C1, OR5D13, OR5D14, OR5D16, OR5D18, OR5F1, OR5G3, OR5H1, OR5H14, OR5H15, OR5H2, OR5H6, OR5I1, OR5J2, OR5K1, OR5K2, OR5K3, OR5K4, OR5L1, OR5L2, OR5M1, OR5M10, OR5M11, OR5M3, OR5M8, OR5M9, OR5P2, OR5P3, OR5T1, OR5T2, OR5T3, OR5V1, OR5W2, OR6A2, OR6B1
23. OR6B2, OR6B3, OR6C1, OR6C2, OR6C3, OR6C4, OR6C6, OR6C65, OR6C68, OR6C70, OR6C74, OR6C75, OR6C76, OR6F1, OR6J1, OR6K2, OR6K3, OR6K6, OR6M1, OR6N1, OR6N2, OR6P1, OR6Q1, OR6S1, OR6T1, OR6V1, OR6X1, OR6Y1, OR7A10, OR7A17, OR7A5, OR7C1, OR7C2, OR7D2, OR7D4, OR7E24, OR7G1, OR7G2, OR7G3, OR8A1, OR8B12, OR8B2, OR8B3, OR8B4, OR8B8, OR8D1, OR8D2, OR8D4, OR8G1, OR8G2P
24. OR8G3, OR8G5, OR8H1, OR8H2, OR8H3, OR8I2, OR8J1, OR8J3, OR8K1, OR8K3, OR8K5, OR8S1, OR8U1, OR8U3, OR8U8, OR8U9, OR9A2, OR9A4, OR9G1, OR9G4, OR9G9, OR9I1, OR9K2, OR9Q1, OR9Q2, ORAI1, ORMDL1, ORMDL2, ORMDL3, OTOP1, OXA1L, OXER1, OXGR1, OXTR, P2RX1, P2RX2, P2RX3, P2RX4, P2RX5, P2RX6, P2RX7, P2RY1, P2RY10, P2RY11, P2RY12, P2RY13, P2RY14, P2RY2, P2RY4, P2RY6
25. P2RY8, PAQR3, PAQR8, PARL, PEDS1, PEX11A, PEX11G, PEX12, PEX16, PEX2, PEX3, PIEZO1, PIGB, PIGG, PIGM, PIGS, PIGV, PIGY, PIGZ, PIP4P1, PIP4P2, PKD1, PLGRKT, PLLP, PLP1, PLP2, PLPP1, PLPP2, PLPP3, PLPP7, PMP22, POMT1, POMT2, PRF1, PRLHR, PROKR1, PROKR2, PRPH2, PRRT2, PSEN1, PSEN2, PSENEN, PTAFR, PTCH1, PTCH2, PTCHD1, PTGER1, PTGER2, PTGER3, PTGER4
26. PTGES, PTGFR, PTGIR, PTH1R, PTH2R, PXMP2, QRFPR, RCE1, REEP1, RER1, RGR, RHAG, RHBDD1, RHBDF1, RHBDL1, RHBDL2, RHBG, RHCE, RHCG, RHD, RHO, RNF103, RNF139, RNF185, RNF19B, RNF5, ROM1, RTN1, RTN3, RTN4, RXFP1, RXFP2, RXFP3, RXFP4, RYR1, RYR2, S1PR1, S1PR2, S1PR3, S1PR4, S1PR5, SAMD8, SAMM50, SCAMP1, SCAMP2, SCAMP3, SCAMP4, SCAMP5, SCARB1, SCARB2
27. SCD5, SCN1A, SCN2A, SCN3A, SCN4A, SCN5A, SCN7A, SCN8A, SCN9A, SCNN1A, SCNN1B, SCNN1D, SCNN1G, SCTR, SDHC, SDHD, SEC22C, SEC61A1, SEC63, SFXN3, SGMS1, SGMS2, SGPP1, SGPP2, SIDT2, SLC10A1, SLC10A2, SLC11A2, SLC12A1, SLC12A2, SLC12A3, SLC12A4, SLC12A5, SLC12A7, SLC12A9, SLC13A1, SLC13A3, SLC13A4, SLC13A5, SLC14A2, SLC15A1, SLC15A2, SLC15A3, SLC16A1, SLC16A3, SLC16A4, SLC16A5, SLC16A6, SLC16A7, SLC16A8
28. SLC17A1, SLC17A2, SLC17A3, SLC17A5, SLC18A1, SLC18A2, SLC18A3, SLC19A1, SLC19A2, SLC1A1, SLC1A2, SLC1A3, SLC1A4, SLC1A6, SLC1A7, SLC20A1, SLC20A2, SLC22A1, SLC22A11, SLC22A12, SLC22A17, SLC22A3, SLC22A4, SLC22A5, SLC22A7, SLC23A1, SLC23A2, SLC24A1, SLC24A2, SLC24A3, SLC24A4, SLC25A1, SLC25A10, SLC25A11, SLC25A12, SLC25A13, SLC25A15, SLC25A16, SLC25A17, SLC25A19, SLC25A2, SLC25A20, SLC25A21, SLC25A23, SLC25A24, SLC25A25, SLC25A26, SLC25A27, SLC25A28, SLC25A29
29. SLC25A3, SLC25A31, SLC25A32, SLC25A33, SLC25A39, SLC25A4, SLC25A42, SLC25A47, SLC25A5, SLC25A6, SLC26A11, SLC26A2, SLC26A3, SLC26A6, SLC26A7, SLC26A8, SLC27A2, SLC27A5, SLC28A1, SLC28A2, SLC29A1, SLC29A2, SLC29A3, SLC2A10, SLC2A11, SLC2A13, SLC2A14, SLC2A2, SLC2A3, SLC2A4, SLC2A5, SLC2A7, SLC2A9, SLC30A2, SLC30A5, SLC30A6, SLC30A7, SLC31A1, SLC34A1, SLC34A2, SLC34A3, SLC35A1, SLC35A2, SLC35A3, SLC35B2, SLC35B3, SLC35B4, SLC35C1, SLC35D1, SLC35D2
30. SLC35F6, SLC36A1, SLC36A2, SLC38A1, SLC38A2, SLC38A4, SLC39A1, SLC39A13, SLC39A2, SLC39A4, SLC39A6, SLC40A1, SLC41A1, SLC41A2, SLC41A3, SLC44A1, SLC45A2, SLC46A1, SLC47A1, SLC48A1, SLC49A4, SLC4A1, SLC4A10, SLC4A11, SLC4A2, SLC4A3, SLC4A4, SLC4A5, SLC4A7, SLC4A8, SLC4A9, SLC50A1, SLC51A, SLC52A1, SLC52A2, SLC52A3, SLC5A1, SLC5A10, SLC5A12, SLC5A2, SLC5A3, SLC5A4, SLC5A5, SLC5A6, SLC5A7, SLC5A8, SLC66A1, SLC6A1, SLC6A11, SLC6A12
31. SLC6A13, SLC6A14, SLC6A16, SLC6A2, SLC6A3, SLC6A4, SLC6A5, SLC6A6, SLC6A7, SLC6A8, SLC6A9, SLC7A1, SLC7A11, SLC7A2, SLC7A3, SLC7A5, SLC7A6, SLC7A7, SLC7A8, SLC8A1, SLC8A2, SLC8A3, SLC8B1, SLC9A1, SLC9A2, SLC9A3, SLC9A5, SLC9A6, SLC9A7, SLC9A8, SLC9A9, SLC9C2, SLCO1A2, SLCO1B1, SLCO1B3, SLCO1C1, SLCO2A1, SLCO2B1, SLCO3A1, SLCO4A1, SLCO5A1, SLCO6A1, SMO, SMPD2, SOAT1, SOAT2, SPG7, SPNS1, SPPL2B, SPPL2C
32. SPPL3, SQLE, SRD5A1, SRD5A2, SREBF1, SREBF2, SSR3, SSTR1, SSTR2, SSTR4, SSTR5, STARD3, STARD3NL, STEAP2, STEAP4, STING1, STS, STT3A, STT3B, STX17, SUCNR1, SURF4, SYNGR1, SYNGR2, SYNGR3, SYNGR4, SYP, SYS1, SYVN1, TAAR1, TAAR2, TAAR5, TAAR6, TAAR8, TAAR9, TACR1, TACR2, TACR3, TAP1, TAP2, TAS1R1, TAS1R2, TAS1R3, TAS2R1, TAS2R10, TAS2R13, TAS2R14, TAS2R16, TAS2R19, TAS2R20
33. TAS2R3, TAS2R30, TAS2R31, TAS2R38, TAS2R39, TAS2R4, TAS2R40, TAS2R41, TAS2R42, TAS2R43, TAS2R45, TAS2R46, TAS2R5, TAS2R50, TAS2R60, TAS2R7, TAS2R8, TAS2R9, TBXA2R, TBXAS1, TECR, TEX10, TIMM17A, TIMM17B, TLCD3A, TM2D1, TM4SF1, TM4SF4, TM4SF5, TM7SF2, TM7SF3, TM9SF1, TMBIM4, TMBIM6, TMC6, TMC8, TMCO1, TMEM106C, TMEM11, TMEM126A, TMEM127, TMEM138, TMEM147, TMEM174, TMEM18, TMEM192, TMEM201, TMEM204, TMEM205, TMEM38A
34. TMEM40, TMEM43, TMEM63A, TMEM67, TMEM70, TMEM74, TMIGD3, TOMM40, TPCN1, TPRA1, TPTE, TPTE2, TRAM1, TRHR, TRPC1, TRPC3, TRPC4, TRPC5, TRPC7, TRPM2, TRPM3, TRPM4, TRPM6, TRPM8, TRPV3, TRPV5, TSHR, TSPAN1, TSPAN31, TSPAN4, TSPAN6, TSPAN7, TSPAN8, TSPO2, TTYH3, UBIAD1, UBXN8, UCP1, UCP2, UNC50, UNC93A, UPK1A, UPK1B, UTS2R, VEZT, VIPR1, VIPR2, VKORC1, VMA21, VMP1
35. VN1R1, VN1R2, VN1R3, VN1R4, VN1R5, WFS1, WLS, XCR1, XKR3, XKRX, YIF1A, YIPF3, YIPF4, YIPF5, ZACN, ZDHHC17, ZDHHC6, ZDHHC9, ZFYVE27, ZMPSTE24